arctigenin and isoarctigenin biosynthesis (MetaCyc pathway; reactions matched in BKMS-react)

1. S-adenosyl-L-methionine + (-)-matairesinol = arctigenin + S-adenosyl-L-homocysteine + H+
   enzyme:  (EC 2.1.1)
   note: natural substrates
   ids: MetaCyc RXN-16364
2. S-adenosyl-L-methionine + (-)-matairesinol = isoarctigenin + S-adenosyl-L-homocysteine + H+
   enzyme:  (EC 2.1.1)
   note: natural substrates
   ids: MetaCyc RXN-16365
Gene names in square brackets are Swiss-Prot proteins with that EC number.